Relations of Homo sapiens DOCK2 in PhosphoSitePlus, through Pathway Commons

DOCK2 has its phosphorylation controlled by SYK [PMID 35079145].